MNXR193234: reaction in the MetaNetX namespace

Reaction: 16-deoxyversicolorin A + a reduced flavin + O2 = 16-deoxyversicolorin A epoxide + an oxidized flavin + H2O
Not balanced or not checked.
EC numbers: 1.14.14

The same reaction in each source database:
- MetaCyc RXN-21581: 16-deoxyversicolorin A + a reduced [NADPH-hemoprotein reductase] + dioxygen => 16-deoxyversicolorin A epoxide + an oxidized [NADPH-hemoprotein reductase] + H2O
